SynGO synapse annotation of Kif5b
Organism: Rattus norvegicus
Type: Gene Ontology causal activity model
Rationale: Figure 2A, S2. Immunofluorescence and confocal microscopy with antibodies to the GABAAR g2 subunit and antibodies specific to KIF5B show that a proportion of KIF5B staining colocalized with GABAAR clusters in the neuronal somata and dendrites of cultured hippocampal and cortical neurons. Figure 2L,O, 3A-D. Pulldown assays with antibodies, GST fusion proteins, and mutated domains as controls, reveal HAP1 interacts with KIF5B. Further, mutated KIF5B effects GABAARs insertion into the surface membrane through the KIF5-HAP1 complex (Fig 3H, 4F). This supports the KIF5B-GABAAR colocalization observed earlier.. Experimental description: M&M: Adult Sprague-Dawley rats Affinity purifications, using GST-fusion proteins purified from E. coli, were performed as described in a number of previous studies (see refs (Kittler et al., 2005; Kittler et al., 2000a)). KIF5 immunogold was only performed for KIF5C.

Annotated activities:
1. activity of Kif5b [PMID 20152113]
   occurs in: postsynaptic cytosol (part of hippocampal formation) [PMID 20152113]
2. activity of Kif5b [PMID 20152113]
   occurs in: postsynaptic cytosol (part of cerebral cortex) [PMID 20152113]

Gene products: Kif5b